LATS1/2
Type: protein family
Organism: Homo sapiens
Identifier: SIGNOR-PF43
Members: LATS1, LATS2

Curated causal relations that act on it:
(R)-adrenaline (small molecule) up-regulates LATS1/2 (protein family) (indirect).
  Evidence (PMID 23075495; Homo sapiens; inferred from 70% of family members): On the other hand, galfas-coupled signals, such as epinephrine and glucagon, induce kinase activity of lats1/2, leading to phosphorylation and yap/taz.

GCG (Pro-glucagon) up-regulates LATS1/2 (protein family) (indirect).
  Evidence (PMID 23075495; Homo sapiens; inferred from 70% of family members): On the other hand, galfas-coupled signals, such as epinephrine and glucagon, induce kinase activity of lats1/2, leading to phosphorylation and yap/taz.

MOB1A (MOB kinase activator 1A) up-regulates LATS1/2 (protein family) by binding.
  Evidence (PMID 21084559; Homo sapiens; Lats1 and Lats2 are nuclear Dbf2-related (NDR) family protein kinases.): Lats1/2 are activated by association with the highly homologous scaffold proteins mps one binder kinase activator-like 1a (mobkl1a) and 1b (mobkl1b), which are collectively referred to as mob1

MOB1B (MOB kinase activator 1B) up-regulates LATS1/2 (protein family) by binding.
  Evidence (PMID 21084559; Homo sapiens; Lats1 and Lats2 are nuclear Dbf2-related (NDR) family protein kinases.): Lats1/2 are activated by association with the highly homologous scaffold proteins mps one binder kinase activator-like 1a (mobkl1a) and 1b (mobkl1b), which are collectively referred to as mob1.

Mob1 (protein family: MOB1B, MOB1A) up-regulates the activity of LATS1/2 (protein family) by binding.
  Evidence (PMID 21084559; Homo sapiens): Lats1/2 are activated by association with the highly homologous scaffold proteins mps one binder kinase activator-like 1a (mobkl1a) and 1b (mobkl1b), which are collectively referred to as mob1.

NF2 (Merlin) up-regulates the activity of LATS1/2 (protein family) by binding.
  Evidence (PMID 33058421; Homo sapiens): The Hippo pathway tumor suppressor Merlin/NF2 is known to be regulated by phosphorylation. Here, the E3 ubiquitin ligase NEDD4L is shown to promote Hippo pathway activation via ubiquitination of Merlin.

WWC1 (Protein KIBRA) up-regulates the activity of LATS1/2 (protein family) by binding.
  Evidence (PMID 21233212; Homo sapiens, HEK-293 cell): Here, we show that KIBRA associates with and activates Lats (large tumor suppressor) 1 and 2 kinases by stimulating their phosphorylation on the hydrophobic motif. KIBRA overexpression stimulates the phosphorylation of Yes-associated protein (YAP), the Hippo pathway effector.

PRKACA (cAMP-dependent protein kinase catalytic subunit alpha) up-regulates LATS1/2 (protein family) by phosphorylation.
  Evidence (PMID 23644383; Mus musculus, NIH-3T3 cell; inferred from 70% of family members): Here, we show that cyclic amp (camp)-dependent protein kinase (pka) phosphorylates lats and thereby enhances its activity sufficiently to phosphorylate yap on ser381.

STK3 (Serine/threonine-protein kinase 3) up-regulates LATS1/2 (protein family) by phosphorylation.
  Evidence (PMID 21808241; Homo sapiens; inferred from 70% of family members): Activation of mst1/2 leads to phosphorylation and activation of their direct substrates, lats1/2.

STK4 (Serine/threonine-protein kinase 4) up-regulates LATS1/2 (protein family) by phosphorylation.
  Evidence (PMID 21808241; Homo sapiens; inferred from 70% of family members): Activation of mst1/2 leads to phosphorylation and activation of their direct substrates, lats1/2.

F-actin_assembly (phenotype) down-regulates LATS1/2 (protein family) (indirect).
  Evidence (PMID 23450633; Homo sapiens; inferred from 70% of family members): Ga12/13 recruitment of rho-gefs causes rhoa activation and f-actin assembly, which promotes lats1/lat2 inactivation by an unknown, but myosin-independent mechanism.

F2R (Proteinase-activated receptor 1) down-regulates LATS1/2 (protein family) (indirect).
  Evidence (PMID 22972936; Homo sapiens, HEK-293 cell; inferred from 70% of family members): Par1 acts through g12/13 and rho gtpase to inhibit the lats1/2 kinase.

lysophosphatidic acids (small molecule) down-regulates LATS1/2 (protein family) (indirect).
  Evidence (PMID 22863277; Mus musculus, MEF cell; inferred from 70% of family members): Serum-borne lysophosphatidic acid (lpa) and sphingosine 1-phosphophate (s1p) act through g12/13-coupled receptors to inhibit the hippo pathway kinases lats1/2, thereby activating yap and taz transcription coactivators, which are oncoproteins repressed by lats1/2.

sphingosine 1-phosphate (small molecule) down-regulates LATS1/2 (protein family) (indirect).
  Evidence (PMID 22863277; Homo sapiens, HEK-293 cell; inferred from 70% of family members): Serum-borne lysophosphatidic acid (lpa) and sphingosine 1-phosphophate (s1p) act through g12/13-coupled receptors to inhibit the hippo pathway kinases lats1/2, thereby activating yap and taz transcription coactivators, which are oncoproteins repressed by lats1/2.

SRC (Proto-oncogene tyrosine-protein kinase Src) down-regulates the activity of LATS1/2 (protein family) by phosphorylation.
  Evidence (PMID 30889378; Homo sapiens): SRC can directly phosphorylate and inhibit LATS

VEPH1 (Ventricular zone-expressed PH domain-containing protein homolog 1) represses the expression of LATS1/2 (protein family) by transcriptional regulation (indirect).
  Evidence (PMID 22055343; Homo sapiens, neuron; In the neuronal differentiation): Melted represses warts transcription to disrupt hippo pathway activity and specify rh5 fate wts and melt repress each other s transcription in a double negative, bistable feedback loop that directs robust expression of either rh5 or rh6 in r9